Reaction: Propyl 4-aminobenzoate + H2O = 4-aminobenzoate + 1-propanol
Not balanced or not checked.
Compounds:
- Propyl 4-aminobenzoate (MNXM168917; sabiorkM:27110)
- H2O (WATER; mnx:WATER), H2O, charge 0, SMILES [H]O[H]
- 4-aminobenzoate (MNXM421; chebi:17836), C7H6NO2, charge -1, SMILES NC1=CC=C(C(=O)[O-])C=C1
- 1-propanol (MNXM6396; chebi:28831), C3H8O, charge 0, SMILES CCCO

The same reaction in each source database:
- SABIO-RK: H2O + Propyl 4-aminobenzoate = 4-Aminobenzoate + 1-Propanol

Names: carboxylesterase
EC numbers: 3.1.1.1 (carboxylesterase)
Source identifiers: SABIO-RK 11865
MetaNetX MNXR130865
